Relations of Homo sapiens N-acetyl-L-methionine in Recon X, through Pathway Commons
These relations were computed from reaction records, so a cited paper may support only one of the underlying steps.

N-acetyl-L-methionine is produced from L-methionine [PMID 9518469, 12459178, 12594532]; acetate [PMID 9518469]; acetyl-CoA(4-) [PMID 12459178, 12594532].
N-acetyl-L-methionine is used to produce L-methionine [PMID 9518469, 12459178, 12594532]; acetate [PMID 9518469]; acetyl-CoA(4-) [PMID 12459178, 12594532].
N-acetyl-L-methionine reacts with coenzyme A(4-) [PMID 12459178, 12594532].